Ortholog: N,N'-diacetylchitobiose non-reducing end deacetylase
KEGG ortholog K22408
Symbol: dac
EC: 3.5.1.136
